# CD3353 regulon

Organism: Clostridium difficile 630
Source: RegPrecise 3
Regulator type: Transcription factor
Size: 1 genes in 1 operons
Method: comparative genomics reconstruction; positions are relative to the first gene's start codon

Regulated operons:
Operon COG3382
  Site: AAAAGTGGTTC-(14)-AAAAATGGAAC-(6)-ATCCACTTTTA at -102 (score 11.9)
  COG3382 (CD3354): hypothetical protein

Regulator family: GntR/MocR
Regulator locus tag: CD3353
Regulog: CD3353 - Clostridia-2
